Complex: Mi2/NuRD nucleosome remodeling and deacetylase complex
Organism: Drosophila melanogaster
Complex Portal accession: CPX-2355

Corepressor complex that couples histone deacetylase and ATP-dependent chromatin remodeling activities. It regulates the higher-order structure of chromatin, making chromatin more compact by removing acetyl groups from nucleosomes, and has important roles in the regulation of gene expression and DNA damage repair.

Gene Ontology: NuRD complex (GO:0016581); ATP-dependent chromatin remodeler activity (GO:0140658); DNA helicase activity (GO:0003678); histone deacetylase activity (GO:0004407); ATP-dependent activity, acting on DNA (GO:0008094); chromatin remodeling (GO:0006338)

Components:
- MTA1-like (UniProt A0A0B4KG70)
- MBD-like (UniProt A0A0B4KGZ0)
- CDK2AP1 (UniProt M9PEA2)
- simj (UniProt M9PF79)
- Mi-2 (ATP-dependent chromatin remodeler Mi-2, UniProt O97159)
- MEP-1 (UniProt Q0E8J0)
- Caf1-55 (Chromatin assembly factor 1 p55 subunit, UniProt Q24572)
- HDAC1 (Histone deacetylase HDAC1, UniProt Q94517)

EC: 3.6.4.12, 3.5.1.98
Rhea reactions: RHEA:13065, RHEA:58196
Evidence: biological system reconstruction evidence based on inference from background scientific knowledge used in manual assertion (ECO:0005547)
References: PMID 27117189, PMID 20733004, PMID 19165147